HSPA14
Organism: Homo sapiens

Complexes listed under this subunit:
- HT_SC_Cluster148: HDLBP, HSPA14, DNAJC1, DNAJC2, BICC1 [Compleat]
- Ribosome-associated complex (RAC): HSPA14, DNAJC1, DNAJC2 [Compleat; PMID 11274393]
- Ribosome-associated complex: HSPA14, DNAJC2 [ComplexPortal, hu.MAP2; PMID 14755292, 30833456, 16002468]